Pathway: gluconeogenesis
Organism: Borrelia hermsii (strain HS1 / DAH)

Class: Carbohydrate biosynthesis

Member: Triosephosphate isomerase, gene tpiA (BH0055), UniProt B2S1P0, EC 5.3.1.1
  D-glyceraldehyde 3-phosphate = dihydroxyacetone phosphate [RHEA:18585]
  Location: Cytoplasm
  Evidence for the pathway: by sequence model
